Organism: Shewanella baltica (strain OS223)

Member: 7-cyano-7-deazaguanine synthase, gene queC (Sbal223_2269), UniProt B8E544, EC 6.3.4.20
  7-carboxy-7-carbaguanine + NH4(+) + 2 ATP => 7-cyano-7-carbaguanine + 2 AMP + 2 diphosphate + 2 H(+) [RHEA:27982]
  7-carboxy-7-carbaguanine + ATP + H(+) => 7-carboxyadenylyl-7-carbaguanine + diphosphate [RHEA:85175]
  7-carboxyadenylyl-7-carbaguanine + NH4(+) => 7-amido-7-carbaguanine + AMP + 2 H(+) [RHEA:85179]
  7-amido-7-carbaguanine + ATP => 7-iminomethyladenylyl-7-carbaguanine + diphosphate [RHEA:85183]
  7-iminomethyladenylyl-7-carbaguanine => 7-cyano-7-carbaguanine + AMP + H(+) [RHEA:85187]
  Cofactors: Zn(2+)
  Evidence for the pathway: by sequence model

Pathway: 7-cyano-7-deazaguanine biosynthesis (purine metabolism) in Shewanella baltica (strain OS223).
